Data on one enzyme class from the literature (BRENDA) (part 3 of 8)

Cofactors:
- AMP; Pseudomonas fluorescens, Trypanosoma evansi, Trypanosoma cruzi, Brucella abortus, Trypanosoma brucei, [Clostridium] symbiosum, Oryza sativa Japonica Group, Zea mays [Appanna 2016, Alhasawi 2016, Rivero 2016, Gonzalez-Marcano 2016, Zuniga-Ripa 2014, Deramchia 2014, Wu 2013, Wang 2015, Chen 2014, Jiang 2016, Zhang 2014]
- AMP (forward reaction); Zea mays, Microbispora rosea, [Clostridium] symbiosum, Miscanthus x giganteus [Mechin 2007, Arakawa 2008, Lim 2007, Prioul 2008, Wang 2008]
- AMP (reverse reaction); Zea mays, Entamoeba histolytica, Brugia malayi [Motti 2007, Stephen 2008, Raverdy 2008]
- ATP; Giardia intestinalis, Pseudomonas fluorescens, Zea mays, Trypanosoma brucei, Trypanosoma evansi, Trypanosoma cruzi, Brucella abortus, [Clostridium] symbiosum, Oryza sativa Japonica Group [Feng 2008, Appanna 2016, Feng 2014, Alhasawi 2016, Rivero 2016, Gonzalez-Marcano 2016, Zuniga-Ripa 2014, Deramchia 2014, Wu 2013, Wang 2015, Chen 2014, Jiang 2016, Zhang 2014]
- ATP (forward reaction); Zea mays, Entamoeba histolytica, Brugia malayi [Motti 2007, Stephen 2008, Raverdy 2008]
- ATP (reverse reaction); Zea mays, Microbispora rosea, [Clostridium] symbiosum, Miscanthus x giganteus [Mechin 2007, Arakawa 2008, Lim 2007, Prioul 2008, Wang 2008]

Metals and ions:
- no effect by Ca2+ and Mn2+ at 5-10 mM; Trypanosoma cruzi [Gonzalez-Marcano 2016]
- not depending on monovalent cations such as K+, Na+, NH4+; Thermoproteus tenax [Tjaden 2006]
- Co2+; [Clostridium] symbiosum [Milner 1975, Michaels 1978]
- Co2+ (1 mM of this ion promotes pyruvate formation); [Clostridium] symbiosum [Reeves 1971]
- K+; Giardia intestinalis, [Clostridium] symbiosum [Hrdy 1993, Milner 1975, Michaels 1978]
- K+ (half-maximal activity with 20 mM potassium chloride at pH 6.8); [Clostridium] symbiosum [Reeves 1971]
- K+ (more than 20fold activation pH 7.4 and at pH 8.1); Zea mays [Jenkins 1985]
- K+ (not required for activity); Trypanosoma brucei [Bringaud 1998]
- K+ (slight activation); Entamoeba histolytica [Saavedra-Lira 1998]
- Mg2+; Zea mays, Komagataeibacter xylinus, [Clostridium] symbiosum, Thermoproteus tenax [Nakamoto 1990, Benziman 1975, Milner 1975, Hatch 1975, Michaels 1978, Tjaden 2006, Mechin 2007, Lim 2007, Prioul 2008]
- Mg2+ (1 mM of this ion promotes reaction in both directions); [Clostridium] symbiosum [Reeves 1971]
- Mg2+ (activity increases with increasing Mg2+ concentrations, reaching a plateau at 2-4 mM. At higher concentrations the effect begins to reverse); Giardia intestinalis [Hiltpold 1999]
- Mg2+ (binds together with phosphate and ATP to the active site located at the concave surface of the N-terminal domain); [Clostridium] symbiosum [Lin 2006]
- Mg2+ (cannot be replaced by other divalent ions); Acetobacter aceti [Schwitzguebel 1979]
- Mg2+ (free Mg2+ is required to stabilize the oligomeric structure of the enzyme); Giardia intestinalis, Zea mays [Hrdy 1993, Sugiyama 1973]
- Mg2+ (necessary for activity. Optimal concentration of 4.5 mM); Entamoeba histolytica [Saavedra-Lira 1998]
- Mg2+ (required); Zea mays, Trypanosoma brucei, Giardia intestinalis, Pseudomonas fluorescens, Trypanosoma evansi, Brucella abortus, [Clostridium] symbiosum, Oryza sativa Japonica Group [Feng 2014, Alhasawi 2016, Rivero 2016, Zuniga-Ripa 2014, Deramchia 2014, Wu 2013, Wang 2015, Chen 2014, Jiang 2016, Zhang 2014]
- Mg2+ (required for activity); Trypanosoma brucei [Bringaud 1998]
- Mg2+ (required, activates 1.5fold at 7 mM); Trypanosoma cruzi [Gonzalez-Marcano 2016]
- Mg2+ (the enzyme requires Mg2+ for oligomerization); Zea mays [Chastain 2011]
- Mn2+; [Clostridium] symbiosum [Milner 1975, Michaels 1978]
- Mn2+ (1 mM of this ion promotes pyruvate formation); [Clostridium] symbiosum [Reeves 1971]
- Mn2+ (cannot replace Mg2+ in either the forward or the reverse reaction); Komagataeibacter xylinus [Benziman 1975]
- Mn2+ (free Mn2+ can replace free Mg2+); Giardia intestinalis [Hrdy 1993]
- Mn2+ (not activation); Zea mays [Hatch 1975]
- Na+ (slight activation of the phosphoenol pyruvate formation); Zea mays [Jenkins 1985]
- NH4+; [Clostridium] symbiosum, Giardia intestinalis, Zea mays [Reeves 1971, Hrdy 1993, Milner 1975, Hatch 1975, Michaels 1978]
- NH4+ (at saturated concentration of NH4Cl pyruvate formation activity is increased 20fold); Zea mays [Sugiyama 1973]
- NH4+ (more than 20fold activation at pH 7.4 and at pH 8.1); Zea mays [Jenkins 1985]
- NH4+ (not required for activity); Trypanosoma brucei [Bringaud 1998]
- NH4+ (required for enolization of pyruvate during the reaction); [Clostridium] symbiosum [Moskovitz 1978]
- NH4+ (the enzyme requires NH4+ as a cofactor for optimal catalysis); Zea mays [Chastain 2011]
- Ni2+ (1 mM of this ion promotes pyruvate formation); [Clostridium] symbiosum [Reeves 1971]
- Rb+ (25% of the activity relative to NH4+); [Clostridium] symbiosum [Milner 1975]
- Tl+ (94% of the activity relative to NH4+); [Clostridium] symbiosum [Milner 1975]

Activators (+):
- PPDK is light-activated, activation kinetics at different temperatures, overview; Zea mays, Miscanthus x giganteus [Wang 2008]
- like the native PPDK of maize the activity of the cold-tolerant recombinant enzyme construct is regulated by the PPDK regulatory protein RP; Zea mays [Ohta 2006]
- neither inhibition nor activation of anabolic PPDK activity observed, kinetics of catabolic pathway; Thermoproteus tenax [Tjaden 2006]
- root submergence, gradual drying, cold and high salt treatment induces production of the protein. Expression induced by low-oxygen stress and water deficiency; Oryza sativa [Moons 1998]
- the enzyme is light-activated; Zea mays [Prioul 2008]
- the enzyme specific activity in tobacco leaves of drought stressed plants is significantly increased by 2.7fold after 11 days of stress compared to control plants; Nicotiana tabacum [Doubnerova Hyskova 2014]
- the protein kinase/phosphatase RP catalyzes reversibly phosphorylation of T456, active form dephosphorylated at T456, diphosphate-forming dephosphorylation mechanism, assay at 25°C; Zea mays [Burnell 2006]
- abscisic acid (induces production of the protein); Oryza sativa [Moons 1998]
- ammonium (activates up to 2.6fold); Trypanosoma cruzi [Gonzalez-Marcano 2016]
- mannitol (induces production of the protein); Oryza sativa [Moons 1998]
- Polyethylene glycol (induces production of the protein); Oryza sativa [Moons 1998]
- thiols (required for activity in solution); Zea mays [Hatch 1975]

Inhibitors (-):
- ADP-dependent inactivation assay of purified PPDK by bacterially-expressed RP described (47% inhibition of PPDK after 10min in presence of 2 mM ADP at 25°C), reversibility of RP activity by diphosphate-dependent reactivation assay described (1 mM diphosphate, at 25°C), SDS-PAGE and Western-Blot for detection of T456P-PPDK and RP; Zea mays [Burnell 2006]
- PPDK inactivation and protein degradation by posttranslational regulation during progressive seed development in rice, most abundant inactive forms of PPDK in endosperm of mature seeds; Oryza sativa [Chastain 2006]
- extracts from several fungal isolates selectively inhibit PPDK; for PPDK inhibition assay 5 and 10 micrograms per ml of unguinol tested in the presence of different substrate concentrations, whole-plant phytotoxicity test (C4, C3),antimicrobial assays and anti-tumor cell assays described for unguinol, 2-D structure shown for further potential candidates to inhibit PPDK that are analogues of unguinol as acarogobien A, acarogobien B and guisinol; Zea mays [Motti 2007]
- in silico docking studies to pyruvate phosphate dikinase of Entamoeba histolytica, ID number, structure and IUPAC names of top scored ligands; ligand binding and docking analysis, overview; Entamoeba histolytica [Stephen 2008]
- inhibition by UDP and D-glucose 1-phosphate at rather high and unphysiological concentrations, no inhibitory effects by alpha-ketoglutarate (1 mM), potassium phosphate (5 mM), glyceraldehyde 3-phosphate (5 mM), 3-phosphoglycerate (5 mM), dihydroxyacetone phosphate (5 mM); Thermoproteus tenax [Tjaden 2006]
- no tested 5'-nucleoside monophosphate inhibits the reaction with AMP; [Clostridium] symbiosum [South 1975]
- not inhibited by iodoacetamide; [Clostridium] symbiosum, Propionibacterium freudenreichii subsp. shermanii [Milner 1975, Michaels 1978]
- phosphorylation of PPDK by AtRP1/2 is negated or greatly reduced when pyruvate is also included in the reaction mixture; Arabidopsis thaliana [Chastain 2008]
- rapid screening method to detect specific inhibitors of pyruvate phosphate dikinase. Organic extracts of about 6500 marine macroscopic organisms are tested for inhibition. Approximately 70% of the PPDK selective extracts are from sponges (phylum Porifera). The remaining 30% of active extracts that preferentially inhibit PPDK include ascidians, cnidarians, echinoderms, mollusks, and red algae, with 25% of these preferentially inhibiting PPDK; Zea mays [Doyle 2005]
- response of the enzyme to energy charge; Zea mays [Nakamoto 1987]
- screening of substances that bind to the PPDK ATP-grasp domain active site reveals that flavone analogues are potent inhibitors of the Clostridium symbiosum PPDK. In silico modeling studies suggest that placement of a 36 carbon-tethered ammonium substituent at the 3'- or 4'-positions of 5,7-dihydroxyflavones result in favorable electrostatic interactions with the PPDK Mg-ATP binding site. Synthesis of polymethylene-tethered amine derivatives of 5,7-dihydroxyflavones; [Clostridium] symbiosum [Wu 2013]
- (1-benzenesulfonyl-pyrrolidin-2-yl)-(3,5-dimethyl-4-p-tolylsulfanyl-pyrazol-1-yl)-methanone; Entamoeba histolytica [Stephen 2008]
- (7-benzyl-3-methyl-2,6-dioxo-2,3,6,7-tetrahydro-1H-purin-8-ylsulfanyl)-acetic acid benzyl ester; Entamoeba histolytica [Stephen 2008]
- 2-(1-(3-dimethylaminopropyl)-5-methoxyindol-3-yl)-3-(1H-indol-3-yl)maleimide (i.e. Go 6983); Flaveria pringlei [Minges 2017a]
- 2-(1-benzyl-1H-benzoimidazol-2-ylmethylsulfanyl)-3H-quinazolin-4-one; Entamoeba histolytica [Stephen 2008]
- 2-(1H-Benzoimidazol-2-ylsulfanyl)-N-(5-phenyl-[1,3,4]thiadiazol-2-yl)-acetamide; Entamoeba histolytica [Stephen 2008]
- 2-(1H-benzoimidazol-2-ylsulfanyl)-N-[4-(pyridin-2-ylsulfamoyl)-phenyl]-acetamide; Entamoeba histolytica [Stephen 2008]
- 2-(4-amino-1-isopropyl-1H-pyrazolo[3,4-d]pyrimidin-3-yl)-1H-indol-5-ol; Flaveria pringlei [Minges 2017a]
- 2-(9-allyl-9H-1,3,4,9-tetraaza-fluoren-2-ylsulfanyl)-N-(5-methyl-isoxazol-3-yl)-butyramide; Entamoeba histolytica [Stephen 2008]
- 2-(9-benzyl-9H-1,3,4,9-tetraaza-fluoren-2-ylsulfanyl)-N-furan-2-ylmethyl-acetamide; Entamoeba histolytica [Stephen 2008]
- 2-[2-(1-benzyl-1H-benzoimidazol-2-ylsulfanylmethyl)-benzoimidazol-1-yl]-acetamide; Entamoeba histolytica [Stephen 2008]
- 2-benzylsulfanyl-N-[5-(3,4-dichloro-benzyl)-[1,3,4]thiadiazol-2-yl]-acetamide; Entamoeba histolytica [Stephen 2008]
- 2-Bromobutyrate (80% inhibition at 1 mM); [Clostridium] symbiosum [Yoshida 1978]
- 2-Bromopropionate (74% inhibition at 1 mM); [Clostridium] symbiosum [Yoshida 1978]
- 2-hydroxy-5-methoxy-3-[[(1R,2S,4aS,8aS)-1,2,4a-trimethyl-5-methylenedecahydro-1-naphthalenyl]methyl]-1,4-benzoquinone; Flaveria pringlei [Minges 2017a]
- 3-(2,6-dichloro-phenyl)-5-methyl-isoxazole-4-carboxylic acid 4-(6-amino-5-cyano-3-methyl-1,4-dihydro-pyrano[2,3-c]pyrazol-4-yl)-phenyl ester; Entamoeba histolytica [Stephen 2008]
- 3-Bromopropionate (66% inhibition at 1 mM); [Clostridium] symbiosum [Yoshida 1978]
- 4'-aminobutyl-5,7-dihydroxyflavone (displays selectivity for inhibition of PPDK versus other enzymes that utilize ATP and NAD+); [Clostridium] symbiosum [Wu 2013]
- 4'-aminohexyl-5,7-dihydroxyflavone (a potent competitive PPDK inhibitor with an IC50 value of 0.0016 mM); [Clostridium] symbiosum [Wu 2013]
- 4'-aminopropyl-5,7-dihydroxyflavone (derivative specifically targets the ATP binding site and inhibits catalysis of only the PPDK + ATP + phosphate -> PPDK-P + AMP diphosphate partial reaction during single turnover experiments); [Clostridium] symbiosum [Wu 2013]
- 4-[4-hydroxy-5-oxo-2-(3-phenoxy-phenyl)-1-pyridin-3-ylmethyl-2,5-dihydro-1H-pyrrole-3-carbonyl]-N,N-dimethyl-benzenesulfonamide; Entamoeba histolytica [Stephen 2008]
- 4-chloro-N-[2-(1-phenyl-1H-tetrazol-5-ylsulfanyl)-acenaphthen-1-yl]-benzenesulfonamide; Entamoeba histolytica [Stephen 2008]
- 5'-adenylimidodiphosphate; [Clostridium] symbiosum [Ye 2001]
- 5,5-dithiobis(2-nitrobenzoic acid); [Clostridium] symbiosum, Propionibacterium freudenreichii subsp. shermanii [Milner 1975, Michaels 1978]
- 5-benzyl-2-(4-chloro-phenyl)-3-(4-fluoro-phenyl)-tetrahydro-pyrrolo[3,4-d]isoxazole-4,6-dione; Entamoeba histolytica [Stephen 2008]
- 5-phenyl-2-[2-([1,2,4]triazolo[4,3-a]pyridin-3-ylsulfanyl)-acetylamino]-thiophene-3-carboxylic acid ethyl ester; Entamoeba histolytica [Stephen 2008]
- 6-(4-benzyl-5-phenyl-4H-[1,2,4]triazol-3-ylsulfanylmethyl)-N-phenyl-[1,3,5]triazine-2,4-diamine; Entamoeba histolytica [Stephen 2008]
- 6-[5-(2-chloro-phenyl)-4-phenyl-4H-[1,2,4]triazol-3-ylsulfanylmethyl]-N-phenyl-[1,3,5] triazine-2,4-diamine; Entamoeba histolytica [Stephen 2008]
- 6-bromoindirubin-3'-monoxime; Flaveria pringlei [Minges 2017a]
- [3-methyl-7-(3-methyl-benzyl)-2,6-dioxo-2,3,6,7-tetrahydro-1H-purin-8-ylsulfanyl]-acetic acid benzyl ester; Entamoeba histolytica [Stephen 2008]
- adenosine; [Clostridium] symbiosum [Ye 2001]
- adenosine 5'-mono-O-phosphorothiolate; [Clostridium] symbiosum [Ye 2001]
- ADP (mediates a rapid but reversible inactivation in presence of a thiol); Arundinaria sp., Zea mays [Hatch 1975]
- ADP (no inhibition up to 0.46 mM); Zea mays [Nakamoto 1987]
- alpha-beta-methylene ATP (competitive to ATP); [Clostridium] symbiosum, Propionibacterium freudenreichii subsp. shermanii [Milner 1975]
- AMP; Arundinaria sp., Zea mays, Acetobacter aceti, [Clostridium] symbiosum [Hatch 1975, Schwitzguebel 1979, Ye 2001]
- AMP (competitive with respect to ATP); Zea mays [Nakamoto 1987]
- AMP (non competitive with respect to ATP); Zea mays [Jenkins 1985]
- AMP (phosphoenolpyruvate formation, competitive to ATP); Komagataeibacter xylinus [Benziman 1975]
- ATP; Zea mays [Nakamoto 1987]
- ATP (competitive to AMP); Acetobacter aceti [Schwitzguebel 1979]
- ATP (concentration 1 mM, 55°C, AMP-competitive inhibition as deduced from AMP saturation kinetics by using various ATP concentration ranging between 50-200 micromol); Thermoproteus tenax [Tjaden 2006]
- ATP (product inhibition versus phosphoenolpyruvate is noncompetitive); Entamoeba histolytica [Varela-Gomez 2004]
- ATP (pyruvate formation, competitive to AMP); Komagataeibacter xylinus [Benziman 1975]
- beta-gamma-methylene ATP (competitive to ATP); [Clostridium] symbiosum, Propionibacterium freudenreichii subsp. shermanii [Milner 1975]
- biphosphonate (mixed inhibition mechanism with respect to diphosphate); Giardia intestinalis [Hiltpold 1999]
- bisindolylmaleimide; Flaveria pringlei [Minges 2017a]
- Bromoacetate (83% inhibition at 1 mM); [Clostridium] symbiosum [Yoshida 1978]
- Bromopyruvate; Propionibacterium freudenreichii subsp. shermanii [Goss 1982]
- Bromopyruvate (competitive to phosphoenolpyruvate); [Clostridium] symbiosum, Propionibacterium freudenreichii subsp. shermanii [Milner 1975]
- Bromopyruvate (irreversible inactivation); [Clostridium] symbiosum [Goss 1982]
- Ca2+; [Clostridium] symbiosum [South 1975, Milner 1975]
- Ca2+ (competitive to Mg2+); Propionibacterium freudenreichii subsp. shermanii [Milner 1975]
- Co2+ (at high concentration inhibits the phosphoenolpyruvate, pyruvate exchange reaction); [Clostridium] symbiosum [Michaels 1978]
- CTP; [Clostridium] symbiosum, Propionibacterium freudenreichii subsp. shermanii [Milner 1975]
- CTP (total inhibition of the forward reaction at 1 mM); [Clostridium] symbiosum [Reeves 1971, South 1975]
- D-glucose 1-phosphate (72% activity sustained, effector concentration 5 mM, 55°C); Thermoproteus tenax [Tjaden 2006]
- dATP; [Clostridium] symbiosum, Propionibacterium freudenreichii subsp. shermanii [Milner 1975]
- dATP (40% inhibition at 1 mM); [Clostridium] symbiosum [Reeves 1971]
- diethyldicarbonate (inactivates the enzyme by combination with histidyl residues, inhibition is reversed by hydroxylamine); [Clostridium] symbiosum [Yoshida 1978]
- diphosphate; Giardia intestinalis [Hiltpold 1999]
- diphosphate (competitive inhibitor); Zea mays [Chastain 2011]
- diphosphate (competitive to phosphate); Acetobacter aceti [Schwitzguebel 1979]
- diphosphate (non competitive to phosphate); Zea mays [Jenkins 1985]
- Fe2+ (competitive to Mg2+); Propionibacterium freudenreichii subsp. shermanii [Milner 1975]
- gamma(p-Arsenophenyl)-n-butyrate; Arundinaria sp., Zea mays [Hatch 1975]
- GMP (competitive to ATP); Propionibacterium freudenreichii subsp. shermanii [Milner 1975]
- GMP (noncompetitive to ATP); [Clostridium] symbiosum [Ye 2001]
- GTP (competitive to ATP); Propionibacterium freudenreichii subsp. shermanii [Milner 1975]
- ilimaquinone (selectively toxic to C4 plants, isolated from a marine sponge, heterocyclic compound, 3 rings, 2-D structure shown); Zea mays [Motti 2007]
- ilimaquinone (uncompetitive/mixed type versus pyruvate and versus ATP, 48% inhibition of C4 acid cycle evolution. IC50: 0.292 mM); Zea mays [Haines 2005]
- Imidodiphosphate (competitive to diphosphate); Giardia intestinalis [Hiltpold 1999]
- indirubin-3'-monoxime; Flaveria pringlei [Minges 2017a]
- iodoacetate; [Clostridium] symbiosum, Propionibacterium freudenreichii subsp. shermanii [Milner 1975]
- iodoacetate (70% inhibition at 1 mM); [Clostridium] symbiosum [Yoshida 1978]
- ITP; [Clostridium] symbiosum, Propionibacterium freudenreichii subsp. shermanii [Milner 1975]
- ITP (total inhibition of the forward reaction at 1 mM); [Clostridium] symbiosum [Reeves 1971, South 1975]
- Methylene diphosphonate (competitive to diphosphate); [Clostridium] symbiosum, Propionibacterium freudenreichii subsp. shermanii [Milner 1975]
- MgHPO4 (competitive to HPO42-); Zea mays [Nakamoto 1990]
- Mn2+ (at high concentration inhibits the phosphate, diphosphate exchange reaction); [Clostridium] symbiosum [Michaels 1978]
- N-(3-cyano-4,5-diphenyl-furan-2-yl)-2-(1,3-dioxo-1,3-dihydro-isoindol-2-yl)-acetamide; Entamoeba histolytica [Stephen 2008]
- N-(3-cyano-4,5-diphenyl-furan-2-yl)-4-(1,3-dioxo-1,3-dihydro-isoindol-2-yl)-butyramide; Entamoeba histolytica [Stephen 2008]
- N-[4-(3-amino-1H-indazol-4-yl)phenyl]-N'-(2-fluoro-5-methylphenyl)urea; Flaveria pringlei [Minges 2017a]
- N-[5-(3-chloro-benzyl)-thiazol-2-yl]-3-[5-(2-methyl-cyclopropyl)-furan-2-yl]-propionamide; Entamoeba histolytica [Stephen 2008]
- N-ethylmaleimide; [Clostridium] symbiosum, Propionibacterium freudenreichii subsp. shermanii [Milner 1975, Michaels 1978]
- oxalate; [Clostridium] symbiosum [South 1975]
- oxalate (competitive to pyruvate); Triticum aestivum [Meyer 1978]
- oxalate (competitive to pyruvate, oxalate binds to the phosphorylated form of the enzyme); [Clostridium] symbiosum [Michaels 1975]
- oxalate (mixed mechanism with respect to phosphoenolpyruvate and diphosphate); Giardia intestinalis [Hiltpold 1999]
- p-chloromercuribenzoate; Arundinaria sp., Zea mays [Hatch 1975]
- p-hydroxymercuribenzoate; Komagataeibacter xylinus, [Clostridium] symbiosum, Propionibacterium freudenreichii subsp. shermanii, Zea mays [Benziman 1975, Milner 1975, Hatch 1975, Cooper 1974, Michaels 1978]
- phosphate; Arundinaria sp., Zea mays [Hatch 1975]
- phosphate (competitive to diphosphate); Acetobacter aceti [Schwitzguebel 1979]
- phosphate (inhibits rate of ATP synthesis at saturating and equimolar concentrations of phosphoenolpyruvate, AMP and diphosphate. Product inhibition versus phosphoenolpyruvate is uncompetitive); Entamoeba histolytica [Varela-Gomez 2004]
- phosphoenolpyruvate (competitive to pyruvate); Acetobacter aceti, Zea mays [Schwitzguebel 1979, Jenkins 1985]
- Phosphoglycolate (competitive to phosphoenolpyruvate); [Clostridium] symbiosum [Milner 1975]
- potassium fluoride (inhibits reaction in both directions at 50 mM); Komagataeibacter xylinus [Benziman 1975]
- PPDK regulatory protein (RP catalyzes reversible phosphorylation on T456 by RP, inactive form phoshorylated at T456, ADP-dependent, a catalytic His-phophorylation precedes phosphorylation at T456, pyruvate (2 mM) can inhibit inactivation by RP); Zea mays [Burnell 2006]
- pyruvate; Arundinaria sp., Zea mays, Entamoeba histolytica [Hatch 1975, Varela-Gomez 2004]
- pyruvate (competitive to phosphoenolpyruvate); Acetobacter aceti [Schwitzguebel 1979]
- Sulfhydryl agents; [Clostridium] symbiosum, Propionibacterium freudenreichii subsp. shermanii [Milner 1975, Michaels 1978]
- tetrasodium 1-hydroxyethylidene biphosphonate; Entamoeba histolytica [Saavedra-Lira 1998]
- tetrasodium 1-hydroxymethylidene biphosphonate; Entamoeba histolytica [Saavedra-Lira 1998]
- tetrasodium 1-hydroxynonane biphosphonate; Entamoeba histolytica [Saavedra-Lira 1998]
- UDP (55% activity of PPDK, effector concentration 5 mM, 55°C); Thermoproteus tenax [Tjaden 2006]
- unguinol (from fungal isolate F3000054, a mixed noncompetitive inhibitor of PPDK with respect to the substrates pyruvate and ATP and an uncompetitive inhibitor of PPDK with respect to phosphate. Unguinol has deleterious effects on a model C4 plant but no effect on a model C3 plant, effects in vivo, overview; mixed noncompetitive inhibition of PPDK with respect to the substrates pyruvate and ATP, uncompetitive with respect to phosphate, phytotoxic effects (bleaching) on C4 plants, no effect on a model C3 plant (Hordeum vulgare)); Zea mays [Motti 2007]

Enzyme: EC 2.7.9.1: pyruvate, phosphate dikinase.

References:
[Reeves 1971] Reeves, R.E. Pyruvate,phosphate dikinase from Bacteroides symbiosus (1971), Biochem. J., 125, 531-539.
[Hrdy 1993] Hrdy, I.; Mertens, E.; Nohynkova, E. Giardia intestinalis: detection and characterization of a pyruvate phosphate dikinase (1993), Exp. Parasitol., 76, 438-441.
[Nakamoto 1990] Nakamoto, H.; Edwards, G.E. Effect of magnesium, manganese and phosphate on catalysis of pyruvate, orthophosphate dikinase from maize (1990), Plant Physiol. Biochem., 28, 553-559.
[South 1975] South, D.J.; Reeves, R.E. Pyruvate, orthophosphate dikinase from Bacteroides symbiosus (1975), Methods Enzymol., 42C, 187-191.
[Benziman 1975] Benziman, M. Pyruvate, orthophosphate dikinase from Acetobacter xylinum (1975), Methods Enzymol., 42C, 192-199.
[Milner 1975] Milner, Y.; Michaels, G.; Wood, H.G. Pyruvate,phosphate dikinase from Bacteroides symbiosus and Propionibacterium shermanii (1975), Methods Enzymol., 42C, 199-212.
[Hatch 1975] Hatch, M.D.; Slack, C.R. Pyruvate, Pi dikinase from leaves (1975), Methods Enzymol., 42C, 212-219.
[Cooper 1974] Cooper, R.A.; Kornberg, H.L. Phosphoenolpyruvate synthetase and pyruvate, phosphate dikinase (1974), The Enzymes, 3rd Ed. (Boyer,P. D. , Ed. ), 10, 631-649.
[Goss 1982] Goss, N.H.; Wood, H.G. Covalent chemistry of pyruvate, orthophosphate dikinase (1982), Methods Enzymol., 87, 51-66.
[Yoshida 1978] Yoshida, H.; Wood, H.G. Crystalline pyruvate, phosphate dikinase from Bacteroides symbiosus. Modification of essential histidyl residues and bromopyruvate inactivation (1978), J. Biol. Chem., 253, 7650-7655.
[Michaels 1978] Michaels, G.; Milner, Y.; Moskovitz, B.R.; Wood, H.G. Pyruvate, phosphate dikinase. Metal cation requirements and inactivation of the enzyme by sulfhydryl agents (1978), J. Biol. Chem., 253, 7656-7661.
[Sugiyama 1973] Sugiyama, T. Purification, molecular, and catalytic properties of pyruvate phosphate dikinase from the maize leaf (1973), Biochemistry, 12, 2862-2868.
[Schwitzguebel 1979] Schwitzguebel, J.P.; Ettlinger, L. Pyruvate, orthophosphate dikinase from Acetobacter aceti (1979), Arch. Microbiol., 122, 103-108.
[Jenkins 1985] Jenkins, C.L.D.; Hatch, M.D. Properties and reaction mechanism of C4 leaf pyruvate,Pi dikinase (1985), Arch. Biochem. Biophys., 239, 53-62.
[Moskovitz 1978] Moskovitz, B.R.; Wood, H.G. Requirement of monovalent cations for enolization of pyruvate by pyruvate, phosphate dikinase (1978), J. Biol. Chem., 253, 884-888.
[Michaels 1975] Michaels, G.; Milner, Y.; Reed, G.H. Magnetic resonance and kinetic studies of pyruvate, phosphate dikinase. Interaction of oxalate with the phosphorylated form of the enzyme (1975), Biochemistry, 14, 3213-3219.
[Meyer 1978] Meyer, A.O.; Kelly, G.J.; Latzko, E. Pyruvate orthophosphate dikinase of immature wheat grains (1978), Plant Sci. Lett., 12, 35-40.
[Nakamoto 1987] Nakamoto, H.; Edwards, G.E. Effect of adenine nucleotides on the reaction catalyzed by pyruvate,orthophosphate dikinase in maize (1987), Biochim. Biophys. Acta, 924, 360-368.
[Bringaud 1998] Bringaud, F.; Baltz, D.; Baltz, T. Functional and molecular characterization of a glycosomal PPi-dependent enzyme in trypanosomatids: pyruvate, phosphate dikinase (1998), PROC. NATL. ACAD. SCI. USA, 95, 7963-7968.
[Moons 1998] Moons, A.; Valcke, R.; Van Montagu, M. Low-oxygen stress and water deficit induce cytosolic pyruvate orthophosphate dikinase (PPDK) expression in roots of rice, a C3 plant (1998), Plant J., 15, 89-98.
[Saavedra-Lira 1998] Saavedra-Lira, E.; Ramirez-Silva, L.; Perez-Montfort, R. Expression and characterization of recombinant pyruvate phosphate dikinase from Entamoeba histolytica (1998), Biochim. Biophys. Acta, 1382, 47-54.
[Hiltpold 1999] Hiltpold, A.; Thomas, R.M.; Kohler, P. Purification and characterization of recombinant pyruvate phosphate dikinase from Giardia (1999), Mol. Biochem. Parasitol., 104, 157-169.
[Ye 2001] Ye, D.; Wei, M.; McGuire, M.; Huang, K.; Kapadia, G.; Herzberg, O.; Martin, B.M.; Dunaway-Mariano, D. Investigation of the catalytic site within the ATP-grasp domain of Clostridium symbiosum pyruvate phosphate dikinase (2001), J. Biol. Chem., 276, 37630-37639.
[Haines 2005] Haines, D.S.; Burnell, J.N.; Doyle, J.R.; Llewellyn, L.E.; Motti, C.A.; Tapiolas, D.M. Translation of in vitro inhibition by marine natural products of the C4 acid cycle enzyme pyruvate Pi dikinase to in vivo C4 plant tissue death (2005), J. Agric. Food Chem., 53, 3856-3862.
[Varela-Gomez 2004] Varela-Gomez, M.; Moreno-Sanchez, R.; Pardo, J.P.; Perez-Montfort, R. Kinetic mechanism and metabolic role of pyruvate phosphate dikinase from Entamoeba histolytica (2004), J. Biol. Chem., 279, 54124-54130.
[Doyle 2005] Doyle, J.R.; Burnell, J.N.; Haines, D.S.; Llewellyn, L.E.; Motti, C.A.; Tapiolas, D.M. A rapid screening method to detect specific inhibitors of pyruvate orthophosphate dikinase as leads for C4 plant-selective herbicides (2005), J. Biomol. Screen., 10, 67-75.
[Motti 2007] Motti, C.A.; Bourne, D.G.; Burnell, J.N.; Doyle, J.R.; Haines, D.S.; Liptrot, C.H.; Llewellyn, L.E.; Ludke, S.; Muirhead, A.; Tapiolas, D.M. Screening marine fungi for inhibitors of the C4 plant enzyme pyruvate phosphate dikinase: unguinol as a potential novel herbicide candidate (2007), Appl. Environ. Microbiol., 73, 1921-1927.
[Burnell 2006] Burnell, J.N.; Chastain, C.J. Cloning and expression of maize-leaf pyruvate, Pi dikinase regulatory protein gene (2006), Biochem. Biophys. Res. Commun., 345, 675-680.
[Lin 2006] Lin, Y.; Lusin, J.D.; Ye, D.; Dunaway-Mariano, D.; Ames, J.B. Examination of the structure, stability, and catalytic potential in the engineered phosphoryl carrier domain of pyruvate phosphate dikinase (2006), Biochemistry, 45, 1702-1711.
[Stephen 2008] Stephen, P.; Vijayan, R.; Bhat, A.; Subbarao, N.; Bamezai, R.N. Molecular modeling on pyruvate phosphate dikinase of Entamoeba histolytica and in silico virtual screening for novel inhibitors (2008), J. Comput. Aided Mol. Des., 22, 647-660.
[Ohta 2006] Ohta, S.; Ishida, Y.; Usami, S. High-level expression of cold-tolerant pyruvate, orthophosphate dikinase from a genomic clone with site-directed mutations in transgenic maize (2006), Mol. Breed., 18, 29-38.
[Tjaden 2006] Tjaden, B.; Plagens, A.; Doerr, C.; Siebers, B.; Hensel, R. Phosphoenolpyruvate synthetase and pyruvate, phosphate dikinase of Thermoproteus tenax: key pieces in the puzzle of archaeal carbohydrate metabolism (2006), Mol. Microbiol., 60, 287-298.
[Mechin 2007] Mechin, V.; Thevenot, C.; Le Guilloux, M.; Prioul, J.L.; Damerval, C. Developmental analysis of maize endosperm proteome suggests a pivotal role for pyruvate orthophosphate dikinase (2007), Plant Physiol., 143, 1203-1219.
[Chastain 2006] Chastain, C.J.; Heck, J.W.; Colquhoun, T.A.; Voge, D.G.; Gu, X.Y. Posttranslational regulation of pyruvate, orthophosphate dikinase in developing rice (Oryza sativa) seeds (2006), Planta, 224, 924-934.
[Arakawa 2008] Arakawa, H.; Karasawa, K.; Munakata, E.; Obinata, R.; Maeda, M.; Suzuki, S.; Kamahori, M.; Kambara, H. Development of bioluminescent pyrophosphate assay using pyruvate phosphate dikinase and its application to single-nucleotide polymorphism analysis (2008), Anal. Biochem., 379, 86-90.
[Feng 2008] Feng, X.M.; Cao, L.J.; Adam, R.D.; Zhang, X.C.; Lu, S.Q. The catalyzing role of PPDK in Giardia lamblia (2008), Biochem. Biophys. Res. Commun., 367, 394-398.
[Lim 2007] Lim, K.; Read, R.J.; Chen, C.C.; Tempczyk, A.; Wei, M.; Ye, D.; Wu, C.; Dunaway-Mariano, D.; Herzberg, O. Swiveling domain mechanism in pyruvate phosphate dikinase (2007), Biochemistry, 46, 14845-14853.
[Prioul 2008] Prioul, J.L.; Mechin, V.; Damerval, C. Molecular and biochemical mechanisms in maize endosperm development: The role of pyruvate-Pi-dikinase and Opaque-2 in the control of C/N ratio (2008), C. R. Biol., 331, 772-779.
[Raverdy 2008] Raverdy, S.; Foster, J.M.; Roopenian, E.; Carlow, C.K. The Wolbachia endosymbiont of Brugia malayi has an active pyruvate phosphate dikinase (2008), Mol. Biochem. Parasitol., 160, 163-166.
[Chastain 2008] Chastain, C.J.; Xu, W.; Parsley, K.; Sarath, G.; Hibberd, J.M.; Chollet, R. The pyruvate, orthophosphate dikinase regulatory proteins of Arabidopsis possess a novel, unprecedented Ser/Thr protein kinase primary structure (2008), Plant J., 53, 854-863.
[Wang 2008] Wang, D.; Portis, A.R.; Moose, S.P.; Long, S.P. Cool C4 photosynthesis: pyruvate pi dikinase expression and activity corresponds to the exceptional cold tolerance of carbon assimilation in Miscanthus x giganteus (2008), Plant Physiol., 148, 557-567.
[Chastain 2011] Chastain, C.J.; Failing, C.J.; Manandhar, L.; Zimmerman, M.A.; Lakner, M.M.; Nguyen, T.H. Functional evolution of C4 pyruvate, orthophosphate dikinase (2011), J. Exp. Bot., 62, 3083-3091.
[Doubnerova Hyskova 2014] Doubnerova Hyskova, V.; Miedzi?ska, L.; Dobra, J.; Vankova, R.; Ry?lava, H. Phosphoenolpyruvate carboxylase, NADP-malic enzyme, and pyruvate, phosphate dikinase are involved in the acclimation of Nicotiana tabacum L. to drought stress (2014), J. Plant Physiol., 171, 19-25.
[Appanna 2016] Appanna, V.P.; Alhasawi, A.A.; Auger, C.; Thomas, S.C.; Appanna, V.D. Phospho-transfer networks and ATP homeostasis in response to an ineffective electron transport chain in Pseudomonas fluorescens (2016), Arch. Biochem. Biophys., 606, 26-33.
[Feng 2014] Feng, X.; Yang, C.; Zheng, W.; Wen, J. Structural and evolutionary characteristics of pyruvate phosphate dikinase in Giardia lamblia and other amitochondriate protozoa (2014), Chin. Med. Sci., 127, 4097-4103.
[Alhasawi 2016] Alhasawi, A.; Thomas, S.C.; Appanna, V.D. Metabolic networks to generate pyruvate, PEP and ATP from glycerol in Pseudomonas fluorescens (2016), Enzyme Microb. Technol., 85, 51-56.
[Rivero 2016] Rivero, L.A.; Concepcion, J.L.; Quintero-Troconis, E.; Quinones, W.; Michels, P.A.; Acosta, H. Trypanosoma evansi contains two auxiliary enzymes of glycolytic metabolism: phosphoenolpyruvate carboxykinase and pyruvate phosphate dikinase (2016), Exp. Parasitol., 165, 7-15.
[Gonzalez-Marcano 2016] Gonzalez-Marcano, E.; Acosta, H.; Mijares, A.; Concepcion, J.L. Kinetic and molecular characterization of the pyruvate phosphate dikinase from Trypanosoma cruzi (2016), Exp. Parasitol., 165, 81-87.
[Zuniga-Ripa 2014] Zuniga-Ripa, A.; Barbier, T.; Conde-Alvarez, R.; Martinez-Gomez, E.; Palacios-Chaves, L.; Gil-Ramirez, Y.; Grillo, M.J.; Letesson, J.J.; Iriarte, M.; Moriyon, I. Brucella abortus depends on pyruvate phosphate dikinase and malic enzyme but not on Fbp and GlpX fructose-1,6-bisphosphatases for full virulence in laboratory models (2014), J. Bacteriol., 196, 3045-3057.
[Deramchia 2014] Deramchia, K.; Morand, P.; Biran, M.; Millerioux, Y.; Mazet, M.; Wargnies, M.; Franconi, J.M.; Bringaud, F. Contribution of pyruvate phosphate dikinase in the maintenance of the glycosomal ATP/ADP balance in the Trypanosoma brucei procyclic form (2014), J. Biol. Chem., 289, 17365-17378.
[Wu 2013] Wu, C.; Dunaway-Mariano, D.; Mariano, P. Design, synthesis, and evaluation of inhibitors of pyruvate phosphate dikinase (2013), J. Org. Chem., 78, 1910-1922.
[Wang 2015] Wang, Z.M.; Li, H.X.; Liu, X.F.; He, Y.; Zeng, H.L. Reduction of pyruvate orthophosphate dikinase activity is associated with high temperature-induced chalkiness in rice grains (2015), Plant Physiol. Biochem., 89, 76-84.
[Chen 2014] Chen, Y.B.; Lu, T.C.; Wang, H.X.; Shen, J.; Bu, T.T.; Chao, Q.; Gao, Z.F.; Zhu, X.G.; Wang, Y.F.; Wang, B.C. Posttranslational modification of maize chloroplast pyruvate orthophosphate dikinase reveals the precise regulatory mechanism of its enzymatic activity (2014), Plant Physiol., 165, 534-549.
[Jiang 2016] Jiang, L.; Chen, Y.B.; Zheng, J.; Chen, Z.; Liu, Y.; Tao, Y.; Wu, W.; Chen, Z.; Wang, B.C. Structural basis of reversible phosphorylation by maize pyruvate orthophosphate dikinase regulatory protein (2016), Plant Physiol., 170, 732-741.
[Zhang 2014] Zhang, H.; Xu, W.; Wang, H.; Hu, L.; Li, Y.; Qi, X.; Zhang, L.; Li, C.; Hua, X. Pyramiding expression of maize genes encoding phosphoenolpyruvate carboxylase (PEPC) and pyruvate orthophosphate dikinase (PPDK) synergistically improve the photosynthetic characteristics of transgenic wheat (2014), Protoplasma, 251, 1163-1173.
[Minges 2017a] Minges, A.; Groth, G. Small-molecule inhibition of pyruvate phosphate dikinase targeting the nucleotide binding site (2017), PLoS ONE, 12, e0181139 .